Hopanoid biosynthesis in Streptomyces
Knowns and unknowns of membrane lipid synthesis in streptomycetes. Mario Sandoval-Calderón, et al. Biochimie. ;141:21-29. PMC5610088, F4

Hopanoid biosynthesis in Streptomyces. Reactions in the biosynthetic pathway with experimental evidence are shown in blue, those with only bioinformatic predictions are shown in purple, and the reactions for which there is conflicting evidence are shown in red. Hopanoids that have been identified in S. coelicolor lipid extracts are highlighted in blue rectangles. The hopanoid biosynthetic cluster from S. coelicolor is shown below, with the locus tag numbers indicated and the same colour coding as the pathway. SCO6767 and SCO6768, while not directly involved in hopanoid synthesis, have functions associated to isoprenoid biosynthesis (see ). White arrows denote ORFs of unknown function. IPP, isopentenyl diphosphate; DMAPP, dimethylallyl diphosphate; GPP, geranyl diphosphate; FPP, farnesyl diphosphate. PSPP, presqualene diphosphate; HSQ, hydroxysqualene; SHC, squalene-hopene cyclase; ABHT, aminobacteriohopanetriol.

Candidate Homo sapiens genes, from OCR of the figure and alias matching: SHC3, SHC4, SHC1, SHC2
